MNXR121246: aspartate/glutamate leucyltransferase

Reaction: N-terminal L-leucyl-L-glutamate residue (MNXM163480) + a tRNALeu (MNXM90880) = L-alpha-glutamyl group (MNXM729809) + an L-leucyl-[tRNALeu] (MNXM8390)
Not balanced or not checked.
Compounds:
- N-terminal L-leucyl-L-glutamate residue (MNXM163480; chebi:133041), C11H19N2O4*, charge 0, SMILES [*]C(=O)[C@H](CCC(=O)[O-])NC(=O)[C@@H]([NH3+])CC(C)C
- a tRNALeu (MNXM90880; metacycM:LEU-tRNAs), C28H34N11O21P3*, charge -3, SMILES [*]OP(=O)([O-])OC[C@H]1O[C@@H](N2C=CC(N)=NC2=O)[C@H](O)[C@@H]1OP(=O)([O-])OC[C@H]1O[C@@H](N2C=CC(N)=NC2=O)[C@H](O)[C@@H]1OP(=O)([O-])OC[C@H]1O[C@@H](N2C=NC3=C(N)N=CN=C32)[C@H](O)[C@@H]1O
- L-alpha-glutamyl group (MNXM729809; chebi:46855), C5H8NO3*, charge 0, SMILES [*]C(=O)[C@@H](N)CCC(=O)O
- an L-leucyl-[tRNALeu] (MNXM8390; metacycM:Charged-LEU-tRNAs), C34H46N12O22P3*, charge -2, SMILES [*]OP(=O)([O-])OC[C@H]1O[C@@H](N2C=CC(N)=NC2=O)[C@H](O)[C@@H]1OP(=O)([O-])OC[C@H]1O[C@@H](N2C=CC(N)=NC2=O)[C@H](O)[C@@H]1OP(=O)([O-])OC[C@H]1O[C@@H](N2C=NC3=C(N)N=CN=C32)[C@H](OC(=O)[C@@H]([NH3+])CC(C)C)[C@@H]1O
EC numbers: 2.3.2.29 (aspartate/glutamate leucyltransferase)

The same reaction in each source database:
- MetaCyc RXN-17898: an L-leucyl-[tRNALeu] + an N-terminal L-glutamyl-[protein] => a [protein] N-terminal L-leucyl-L-glutamate + a tRNALeu + H+
- ModelSEED rxn47841: Charged-LEU-tRNAs + L-Glutamyl-Peptides = H+ + LEU-tRNAs + N-terminal-L-leucyl-L-glutamyl-Protein
